Fulvestrant
Bos taurus, Comparative Toxicogenomics Database, MeSH D000077267

Fulvestrant results in decreased expression of mRNA:
- CYP19A1 (PMID 16641147)

Fulvestrant results in increased expression of mRNA:
- OXT (PMID 15842231)

Interactions in context:
- Fulvestrant inhibits the reaction [[Estrogens co-treated with ALB protein] results in increased expression of S100G mRNA] (PMID 20149859)
- Fulvestrant inhibits the reaction [[Estrogens co-treated with ALB protein] results in increased expression of S100G protein] (PMID 20149859)
- Fulvestrant inhibits the reaction [Estradiol promotes the reaction [CAV1 protein modified form binds to CAV1 protein]] (PMID 18296501)
- Fulvestrant inhibits the reaction [Estradiol promotes the reaction [ESR1 protein binds to CAV1 protein]] (PMID 18296501)
- Fulvestrant inhibits the reaction [Estradiol promotes the reaction [ESR1 protein modified form binds to CAV1 protein]] (PMID 18296501)
- Fulvestrant inhibits the reaction [Resveratrol promotes the reaction [CAV1 protein modified form binds to CAV1 protein]] (PMID 18296501)
- Fulvestrant inhibits the reaction [Resveratrol promotes the reaction [ESR1 protein binds to CAV1 protein]] (PMID 18296501)
- Fulvestrant inhibits the reaction [Resveratrol promotes the reaction [ESR1 protein modified form binds to CAV1 protein]] (PMID 18296501)
- Fulvestrant inhibits the reaction [Estradiol results in increased expression of CYP19A1 mRNA] (PMID 16641147)
- Fulvestrant inhibits the reaction [[Testosterone co-treated with FSHB protein] results in increased expression of CYP19A1 mRNA] (PMID 16641147)
- Fulvestrant inhibits the reaction [Testosterone results in increased expression of CYP19A1 mRNA] (PMID 16641147)
- Fulvestrant inhibits the reaction [Resveratrol promotes the reaction [ESR1 protein modified form binds to ESR1 protein]] (PMID 18296501)
- Fulvestrant inhibits the reaction [4,4',4''-(4-propyl-((1)H)-pyrazole-1,3,5-triyl) tris-phenol results in increased phosphorylation of MAPK1 protein] (PMID 15615701)
- Fulvestrant inhibits the reaction [Estradiol results in increased phosphorylation of and results in increased activity of MAPK1 protein] (PMID 15615701)
- Fulvestrant inhibits the reaction [LY 117018 results in increased phosphorylation of MAPK1 protein] (PMID 18541231)
- Fulvestrant inhibits the reaction [Resveratrol results in increased phosphorylation of and results in increased activity of MAPK1 protein] (PMID 15615701)
- Fulvestrant inhibits the reaction [4,4',4''-(4-propyl-((1)H)-pyrazole-1,3,5-triyl) tris-phenol results in increased phosphorylation of MAPK3 protein] (PMID 15615701)
- Fulvestrant inhibits the reaction [Estradiol results in increased phosphorylation of and results in increased activity of MAPK3 protein] (PMID 15615701)
- Fulvestrant inhibits the reaction [LY 117018 results in increased phosphorylation of MAPK3 protein] (PMID 18541231)
- Fulvestrant inhibits the reaction [Resveratrol results in increased phosphorylation of and results in increased activity of MAPK3 protein] (PMID 15615701)
- Fulvestrant inhibits the reaction [Estradiol results in increased activity of NOS2 protein] (PMID 17873880)
- Fulvestrant inhibits the reaction [2,3-bis(4-hydroxyphenyl)-propionitrile results in increased activity of NOS3 protein] (PMID 15615701)
- Fulvestrant inhibits the reaction [4,4',4''-(4-propyl-((1)H)-pyrazole-1,3,5-triyl) tris-phenol results in increased activity of NOS3 protein] (PMID 15615701)
- Fulvestrant inhibits the reaction [Estradiol results in increased activity of NOS3 protein] (PMID 15615701)
- Fulvestrant inhibits the reaction [Resveratrol results in increased activity of NOS3 protein] (PMID 15615701)

Effects on cell and tissue processes:
- Fulvestrant inhibits the reaction [LY 117018 inhibits the reaction [Hydrogen Peroxide results in increased apoptotic process]], in Carotid Arteries, Endothelial Cells, Cells, Cultured (PMID 18541231)
- Fulvestrant inhibits the reaction [bisphenol A results in decreased blastocyst formation], in Blastocyst (PMID 27384909)
- Fulvestrant inhibits the reaction [Estradiol results in decreased blastocyst formation], in Blastocyst (PMID 27384909)
- Fulvestrant inhibits the reaction [bisphenol A results in increased glucose catabolic process], in Blastocyst (PMID 27384909)
- Fulvestrant inhibits the reaction [Estradiol results in increased glucose catabolic process], in Blastocyst (PMID 27384909)
- Fulvestrant results in decreased response to bisphenol A, in Blastocyst (PMID 27384909)
- Fulvestrant results in decreased response to estradiol, in Blastocyst (PMID 27384909)
